cysteine biosynthesis (PW000800)

Organism: Escherichia coli K-12 MG1655
Source: ECMDB

Reactions of these enzymes among the pathway's metabolites
1. DL-O-Phosphoserine + Water => Phosphate + L-Serine; enzyme: Phosphoserine phosphatase (serB)
2. L-Serine + Acetyl-CoA => Coenzyme A + O-Acetylserine; enzyme: Serine acetyltransferase (cysE)
3. O-Acetylserine + Thiosulfate => Cysteine-S-sulfate + Acetic acid; enzyme: Cysteine synthase B (cysM)
4. O-Acetylserine => Hydrogen Ion + Acetic acid + L-Cysteine; enzyme: Cysteine synthase B (cysM)
5. Adenosine triphosphate + Hydrogen ion + Sulfate => Adenosine phosphosulfate + Pyrophosphate; enzyme: Sulfate adenylyltransferase subunit 1 (cysN), Sulfate adenylyltransferase subunit 2 (cysD)
6. Adenosine phosphosulfate + Adenosine triphosphate => Phosphoadenosine phosphosulfate + Adenosine diphosphate + Hydrogen Ion; enzyme: Adenylyl-sulfate kinase (cysC)
7. 3 NADPH + 5 Hydrogen ion + Sulfite => Hydrogen sulfide + 3 Water + 3 NADP; enzyme: Sulfite reductase [NADPH] flavoprotein alpha-component (cysJ), Sulfite reductase [NADPH] hemoprotein beta-component (cysI)
8. O-Acetylserine + Hydrogen sulfide => Hydrogen Ion + Acetic acid + L-Cysteine; enzyme: Cysteine synthase A (cysK), Cysteine synthase B (cysM)

Proteins
Adenylyl-sulfate kinase (cysC, b2750, P0A6J1); Cysteine synthase A (cysK, b2414, P0ABK5); Cysteine synthase B (cysM, b2421, P16703); D-3-phosphoglycerate dehydrogenase (serA, b2913, P0A9T0); Phosphoadenosine phosphosulfate reductase (cysH, b2762, P17854); Phosphoserine aminotransferase (serC, b0907, P23721); Phosphoserine phosphatase (serB, b4388, P0AGB0); Serine acetyltransferase (cysE, b3607, P0A9D4); Sulfate adenylyltransferase subunit 1 (cysN, b2751, P23845); Sulfate adenylyltransferase subunit 2 (cysD, b2752, P21156); Sulfite reductase [NADPH] flavoprotein alpha-component (cysJ, b2764, P38038); Sulfite reductase [NADPH] hemoprotein beta-component (cysI, b2763, P17846)

Metabolites
3-Phosphoglycerate; ADP; Acetic acid; Acetyl-CoA; Adenosine 3',5'-diphosphate; Adenosine phosphosulfate; Adenosine triphosphate; Coenzyme A; Cysteine-S-sulfate; DL-O-Phosphoserine; Hydrogen ion; Hydrogen sulfide; L-Cysteine; L-Glutamate; L-Serine; NAD; NADH; NADP; NADPH; O-Acetylserine; Oxoglutaric acid; Phosphate; Phosphoadenosine phosphosulfate; Phosphohydroxypyruvic acid; Pyridoxal 5'-phosphate; Pyrophosphate; Sulfate; Sulfite; Thiosulfate; Water